Text mining of the figure suggests these Homo sapiens genes: TLR1, TLR4, TLR2, TLR5, MYD88, NOD2, CCL2, CXCL8, TNF

Caption: Proposed model of signaling pathways activated in primary NHP microglia in response to B. burgdorferi. Upon contact with the bacterium, the microglial TLR2 and TLR5, respectively, sense B. burgdorferi lipoproteins and flagella (likely exposed by fragmented or by phagocytosed bacteria), initiating downstream responses by recruitment of adaptor molecules such as MyD88. Whether signaling is initiated both at the surface and in the intracellular compartments or exclusively through the latter is not clear, neither is the mechanism of TLR2/5 internalization. However, once signaling is initiated, further downstream signaling leads to activation of MAPK pathways, mainly the ERK pathway, leading to production of inflammatory mediators. Upregulation of TLR4 has been detected by confocal microscopy, perhaps through a lipooligosaccharide moiety or as a result of concomitant activation along with other TLRs. Its role in inflammation is unclear and neither is its intracellular localization (hence the question mark in the corresponding arrow). Signaling through intracellular NOD2, mediated by MDP molecules in phagocytosed bacteria, leads to anti-inflammatory effects, especially for CCL2 and perhaps other mediators. Thus, the overall inflammatory outcome in microglia in response to B. burgdorferi is likely through the positive and negative regulation of several key signaling pathways. Thickness of the downstream signaling lines depicts signal strength. Arrowheads indicate induction, and horizontal bars at the end of the lines indicate inhibition. Dashed lines show additional possible inhibitory signals. Dotted lines indicate internalization either through phagocytosis or endocytosis, with phagosome and/or endosome in open ovals. Dashed and dotted lines indicate unclear processes. CCL2, chemokine (C-C) motif ligand 2; CXCL8, chemokine (C-X-C) motif ligand 8; ERK, extracellular signal-regulated kinase; IL-6, interleukin 6; JNK, Jun N-terminal kinase; MDP, muramyl dipeptide; MyD88, myeloid differentiation primary response 88; NOD2, nucleotide-binding oligomerization domain containing 2; TLR, Toll-like receptor; TNF, tumor necrosis factor; TRIF, Toll/interleukin-1 receptor (TIR)-domain-containing adapter-inducing interferon-β.
Paper: Inflammatory mediator release from primary rhesus microglia in response to Borrelia burgdorferi results from the activation of several receptors and pathways. Geetha Parthasarathy, et al. J Neuroinflammation. 2015;12:60. PMC4396743, F7
Pathway figure: Proposed model of signaling pathways activated in primary NHP microglia in response to B
